Calcium
Canis lupus familiaris, Comparative Toxicogenomics Database, MeSH D002118

Interactions in context:
- 2-(2-(4-(4-nitrobenzyloxy)phenyl)ethyl)isothiourea methanesulfonate inhibits the reaction [SLC8A1 protein results in increased transport of Calcium] (PMID 15375168)
- 2-(2-(4-(4-nitrobenzyloxy)phenyl)ethyl)isothiourea methanesulfonate inhibits the reaction [SLC8A1 protein results in increased uptake of Calcium] (PMID 14660663)
- SEA 0400 inhibits the reaction [SLC8A1 protein results in increased uptake of Calcium] (PMID 14660663)
- SLC8A1 protein results in increased transport of Calcium (PMID 15375168)
- SLC8A1 protein results in increased uptake of Calcium (PMID 14660663)
- [icilin results in increased activity of TRPM8 protein] which results in increased transport of Calcium (PMID 16386244)
- [Menthol results in increased activity of TRPM8 protein] which results in increased transport of Calcium (PMID 16386244)
- [mustard oil results in increased activity of TRPM8 protein] which results in increased transport of Calcium (PMID 16386244)
- N-(4-tert-butylphenyl)-4-(3-chloropyridin-2-yl)tetrahydropyrazine-1(2H)-carboxamide inhibits the reaction [[icilin results in increased activity of TRPM8 protein] which results in increased transport of Calcium] (PMID 16386244)
- N-(4-tert-butylphenyl)-4-(3-chloropyridin-2-yl)tetrahydropyrazine-1(2H)-carboxamide inhibits the reaction [[Menthol results in increased activity of TRPM8 protein] which results in increased transport of Calcium] (PMID 16386244)
- N-(4-tert-butylphenyl)-4-(3-chloropyridin-2-yl)tetrahydropyrazine-1(2H)-carboxamide inhibits the reaction [[mustard oil results in increased activity of TRPM8 protein] which results in increased transport of Calcium] (PMID 16386244)

Effects on cell and tissue processes:
- Calcium affects the reaction [bisphenol A results in increased apoptotic process], in Madin Darby Canine Kidney Cells (PMID 21770746)
- [Desipramine affects the abundance of Calcium] which results in increased apoptotic process, in Kidney, Cells, Cultured (PMID 15763426)
- Calcium affects the reaction [bisphenol A results in decreased cell population proliferation], in Madin Darby Canine Kidney Cells (PMID 21770746)
- 1-(6-((3-methoxyestra-1,3,5(10)-trien-17-yl)amino)hexyl)-1H-pyrrole-2,5-dione inhibits the reaction [[Adenosine Triphosphate affects cellular calcium ion homeostasis] which results in increased abundance of Calcium], in Madin Darby Canine Kidney Cells (PMID 25636639)
- 2,5-di-tert-butylhydroquinone inhibits the reaction [[Naproxen affects cellular calcium ion homeostasis] which results in increased abundance of Calcium], in Madin Darby Canine Kidney Cells (PMID 25636639)
- [Adenosine Triphosphate affects cellular calcium ion homeostasis] which results in increased abundance of Calcium, in Madin Darby Canine Kidney Cells (PMID 25636639)
- [Naproxen affects cellular calcium ion homeostasis] which results in increased abundance of Calcium, in Madin Darby Canine Kidney Cells (PMID 25636639)
- Nifedipine inhibits the reaction [[Naproxen affects cellular calcium ion homeostasis] which results in increased abundance of Calcium], in Madin Darby Canine Kidney Cells (PMID 25636639)
- Thapsigargin inhibits the reaction [[Naproxen affects cellular calcium ion homeostasis] which results in increased abundance of Calcium], in Madin Darby Canine Kidney Cells (PMID 25636639)
